EC 4.2.1.128: lupan-3beta,20-diol synthase (BRENDA)
Reaction: lupan-3beta,20-diol = (3S)-2,3-epoxy-2,3-dihydrosqualene + H2O
Class: Lyases > Carbon-oxygen lyases > Hydro-lyases
Synonyms: At1g78970, LUP1

Protein:
- LUP1 (Q9C5M3); Arabidopsis thaliana [Segura 2000, Kushiro 2006]

Natural substrates and products:
- (3S)-2,3-epoxy-2,3-dihydrosqualene + H2O -> lupan-3beta,20-diol; Arabidopsis thaliana [Segura 2000, Kushiro 2006]

Substrates and products:
- (3S)-2,3-epoxy-2,3-dihydrosqualene + H2O -> lupan-3beta,20-diol (the recombinant enzyme from Arabidopsis thaliana gives a 1:1 mixture of lupeol and lupan-3beta,20-diol with small amounts of beta-amyrin, germanicol, taraxasterol and psi-taraxasterol); Arabidopsis thaliana [Segura 2000]

Names used:
- At1g78970; Arabidopsis thaliana [Kushiro 2006]
- LUP1; Arabidopsis thaliana [Segura 2000, Kushiro 2006]

References:
[Segura 2000] Segura, M.J.; Meyer, M.M.; Matsuda, S.P. Arabidopsis thaliana LUP1 converts oxidosqualene to multiple triterpene alcohols and a triterpene diol (2000), Org. Lett., 2, 2257-2259.
[Kushiro 2006] Kushiro, T.; Hoshino, M.; Tsutsumi, T.; Kawai, K.i.; Shiro, M.; Shibuya, M.; Ebizuka, Y. Stereochemical course in water addition during LUP1-catalyzed triterpene cyclization (2006), Org. Lett., 8, 5589-5592.